icilin
Mus musculus, Comparative Toxicogenomics Database, MeSH C490483

Interactions in context:
- icilin inhibits the reaction [Trinitrobenzenesulfonic Acid results in increased expression of CCL2 protein] (PMID 23596210)
- icilin inhibits the reaction [Trinitrobenzenesulfonic Acid results in increased expression of CCL3 protein] (PMID 23596210)
- icilin inhibits the reaction [Trinitrobenzenesulfonic Acid results in increased expression of CCL4 protein] (PMID 23596210)
- icilin inhibits the reaction [Trinitrobenzenesulfonic Acid results in increased expression of CXCL1 protein] (PMID 23596210)
- icilin inhibits the reaction [Trinitrobenzenesulfonic Acid results in increased expression of IL12B protein] (PMID 23596210)
- icilin inhibits the reaction [Trinitrobenzenesulfonic Acid results in increased expression of IL1A protein] (PMID 23596210)
- icilin inhibits the reaction [Trinitrobenzenesulfonic Acid results in increased expression of IL6 protein] (PMID 23596210)
- icilin inhibits the reaction [Dextran Sulfate results in increased activity of MPO protein] (PMID 23596210)
- icilin inhibits the reaction [Trinitrobenzenesulfonic Acid results in increased activity of MPO protein] (PMID 23596210)
- icilin inhibits the reaction [Trinitrobenzenesulfonic Acid results in increased expression of TNF protein] (PMID 23596210)
- icilin binds to and results in increased activity of TRPA1 protein (PMID 15843607, 17825279)
- icilin binds to and results in increased activity of TRPM8 protein (PMID 17825279)
- [icilin binds to and results in increased activity of TRPM8 protein] which affects the abundance of Calcium (PMID 23296101)
- TRPM8 protein results in increased susceptibility to icilin (PMID 17481392, 21128593)
